L3MBTL4 (Homo sapiens): relations recorded in Comparative Toxicogenomics Database
Gene-to-gene relations here were derived automatically, often by joining two papers through a shared chemical. They need not mean that one gene acts on the other.

L3MBTL4 is affected by 2-palmitoylglycerol [PMID 37199045]; CGP 52608 [PMID 28238834]; N(alpha)-methyl-L-tryptophan [PMID 31054353]; aflatoxin B1 [PMID 20106945, 30157460]; aristolochic acid A [PMID 33212167]; benzo[a]pyrene [PMID 20106945, 21632981, 27901495, 32234424]; benzo[e]pyrene [PMID 30157460]; bis(2-ethylhexyl) phthalate [PMID 31163220]; bisphenol A [PMID 31601247]; bisphenol F [PMID 31601247]; butanal [PMID 26079696]; cyclosporin A [PMID 20106945, 27989131]; doxorubicin [PMID 29803840]; ethylparaben [PMID 37690743]; folic acid [PMID 21867686]; fulvestrant [PMID 31601247]; leflunomide [PMID 28988120]; methapyrilene [PMID 30157460]; selenomethionine [PMID 17222674]; sunitinib [PMID 31533062]; urethane [PMID 28818685]; valproic acid [PMID 23179753, 25979313, 28001369, 29154799].
L3MBTL4 is in a complex with RORA.